A human signalling or metabolic network element (an asterisk marks a variant)

Definition
[NAGS*//CPS1] Carglumic_acid -> CPS1

Steps
Step 1: [NAGS*//CPS1] Carglumic_acid ([N00600] Carglumic acid (JAN/USAN/INN)) activates CPS1.

Variants
162417v1  NAGS deficiency

Perturbants
D07130  Carglumic acid

Genes
NAGS; N-acetylglutamate synthase (GeneID 162417)
CPS1; carbamoyl-phosphate synthase 1 (GeneID 1373)

This network is CPS1 activator for deficient NAGS.
KEGG network element N10011, Homo sapiens
Type: Drug target

Network maps
Urea cycle (nt06010)
